TNFRSF4: pathway-derived functional interactions
Reactome functional interaction network. Organism: Homo sapiens.

- TNFRSF4 is functionally linked, without direction, to [same complex, shared input] TNFSF4.